Reaction: Propanoyl-CoA + 6 2-Methylmalonyl-CoA <-> 7 Coenzyme A + 6 CO2 + 6-Deoxyerythronolide B (SABIO-RK)